MNXR116242: R603-RXN.c

Reaction: 4,4a-dihydroxy-dihydro-dibenzo-p-dioxin = 2 H(+) + 2,2',3-trihydroxydiphenyl ether
Mass and charge balanced.
Compounds:
- 4,4a-dihydroxy-dihydro-dibenzo-p-dioxin (MNXM10146; metacycM:CPD-925), C12H10O4, charge 0, SMILES O[C@H]1C=CC=C2OC3=CC=CC=C3O[C@@]21O
- H(+) (MNXM1; mnx:PROTON), H, charge 1, SMILES [H+]
- 2,2',3-trihydroxydiphenyl ether (MNXM3435; chebi:79174), C12H8O4, charge -2, SMILES [O-]C1=CC=CC=C1OC1=C([O-])C(O)=CC=C1

The same reaction in each source database:
- MetaCyc R603-RXN: 4,4a-dihydroxy-dihydro-dibenzo-p-dioxin => 2,2',3-trihydroxydiphenyl-ether
- ModelSEED rxn20766 (R603-RXN.c): 4,4a-dihydroxy-dihydro-dibenzo-p-dioxin = 2,2',3-Trihydroxydiphenylether
